Relations of Homo sapiens AARS2 in Comparative Toxicogenomics Database, through Pathway Commons

AARS2 is affected by 4,4'-sulfonyldiphenol [PMID 31601247]; Butylparaben [PMID 17121429]; N-methyl-4-phenylpyridinium [PMID 24806433]; acrylamide [PMID 32763439]; aflatoxin B1 [PMID 27153756]; atrazine [PMID 22378314, 27655631]; benzo[a]pyrene [PMID 27901495]; cadmium dichloride [PMID 24527689]; dicrotophos [PMID 28302478]; ivermectin [PMID 32959892]; lipopolysaccharide [PMID 31059760]; methylparaben [PMID 17121429]; paracetamol [PMID 31059760]; valproic acid [PMID 17963808, 25979313, 29154799].